Organism: Homo sapiens
Source: CORUM
Purification: coimmunoprecipitation
Reference: PMID 10669729

Subunits (7):
- CPSF1 (cleavage and polyadenylation specific factor 1): Cleavage and polyadenylation specificity factor subunit 1
- SYMPK (symplekin scaffold protein): Symplekin
- CPSF2 (cleavage and polyadenylation specific factor 2): Cleavage and polyadenylation specificity factor subunit 2
- CSTF3 (cleavage stimulation factor subunit 3): Cleavage stimulation factor subunit 3
- CSTF1 (cleavage stimulation factor subunit 1): Cleavage stimulation factor subunit 1
- CSTF2 (cleavage stimulation factor subunit 2): Cleavage stimulation factor subunit 2
- CPSF3 (cleavage and polyadenylation specific factor 3): Cleavage and polyadenylation specificity factor subunit 3

Complex: Polyadenylation complex (CSTF1, CSTF2, CSTF3, SYMPK CPSF1, CPSF2, CPSF3)
Polyadenylation of mRNA precursors is a two-step reaction requiring multiple protein factors. The polyadenylation complex (containing Cstf1, Cstf2, Cstf3, Sympk, Cpsf1, Cpsf2 and Cpsf3), which contains the cleavage stimulation factor (CstF) and subunits of the cleavage and polyadenylation specificity factor (CPSF) might consist of more protein components.
Functions: RNA binding; nucleus; mRNA metabolic process; mRNA 3'-end processing
